RN7SL689P (Homo sapiens): relations recorded in Comparative Toxicogenomics Database

RN7SL689P is affected by aristolochic acid A [PMID 33212167].